MNXR159100: Lecithin-Cholesterol Acyltransferase, Formation of 1-Palmitoleoylglycerophosphocholine (Delta 9)

Reaction: Cholesterol ester (from FULLR2) (MNXM10930) + 1-(9Z-hexadecenoyl)-sn-glycero-3-phosphocholine (MNXM32519) = cholesterol (MNXM726122) + phosphatidylcholine(1+) (MNXM726687)
Not balanced or not checked.
Compounds:
- Cholesterol ester (from FULLR2) (MNXM10930; biggM:xolest2_hs), C28H45O2*, charge 0, SMILES [*]C(=O)O[C@H]1CC[C@@]2(C)C(=CC[C@H]3[C@@H]4CC[C@H]([C@H](C)CCCC(C)C)[C@@]4(C)CC[C@@H]32)C1
- 1-(9Z-hexadecenoyl)-sn-glycero-3-phosphocholine (MNXM32519; chebi:73851), C24H48NO7P, charge 0, SMILES CCCCCC/C=C\CCCCCCCC(=O)OC[C@@H](O)COP(=O)([O-])OCC[N+](C)(C)C
- cholesterol (MNXM726122; chebi:16113), C27H46O, charge 0, SMILES CC(C)CCC[C@@H](C)[C@H]1CC[C@H]2[C@@H]3CC=C4C[C@@H](O)CC[C@]4(C)[C@H]3CC[C@]12C
- phosphatidylcholine(1+) (MNXM726687; chebi:49183), C10H19NO8P*2, charge 1, SMILES [*]C(=O)OCC(COP(=O)(O)OCC[N+](C)(C)C)OC([*])=O

The same reaction in each source database:
- BiGG LCAT13e (Lecithin-Cholesterol Acyltransferase, Formation of 1-Palmitoleoylglycerophosphocholine (Delta 9)): Cholesterol ester (from FULLR2) + 1-Palmitoleoylglycerophosphocholine (Delta 9) = Chsterol c + Phosphatidylcholine (homo sapiens)
